11-cis-Dehydroretinal
KEGG compound C05919

## Properties
Formula: C20H26O
Exact mass: 282.1984
Mol weight: 282.42

## Reactions
all-trans-Dehydroretinal <=> 11-cis-Dehydroretinal (R05043)
11-cis-Dehydroretinal <=> Porphyropsin (R05045)

## Classification
Lipids > PR  Prenol lipids > PR01 Isoprenoids > PR0109 Retinoids

## Cross-references
PubChem: 8207
ChEBI: 27635
LIPIDMAPS: LMPR01090007
NIKKAJI: J2.240.493H
